T-Lymphocyte: TGF beta
Organism: Homo sapiens
SIGNOR pathway: SIGNOR-TLymphTGFB

Transforming growth factor-beta1 (TGF-beta1) is able to convert naive T cells into regulatory T cells. TGF-beta acts by binding TGF-beta receptor 1, through the activation of SMAD3, which in turn enhances the expression of FOXP3 master gene.

Causal relations, from stimulus to outcome:
1. PIAS3 (E3 SUMO-protein ligase PIAS3) is a component of SMAD3/PIAS3 (complex).
  Evidence (PMID 26194464; Homo sapiens): In summary, the TGF-b/IL-6/TCR-ERK-Smad2L (Ser255) axis is the positive regulator, whereas unphosphorylated Smad3C-PIAS3 complex is the negative regulator of STAT3-induced transcriptional processes for TH17 differentiation
2. STAT3 (Signal transducer and activator of transcription 3) is a component of SMAD2/STAT3/EP300 (complex).
  Evidence (PMID 26194464; Homo sapiens): Thus, pSmad2L (Ser255) forms complex with p300 and STAT3 to bind to the proximal promoter of the Rorc and Il17a genes.
3. SMAD3 (SMAD family member 3) is a component of SMAD3/PIAS3 (complex).
  Evidence (PMID 26194464; Homo sapiens): In summary, the TGF-b/IL-6/TCR-pERK-Smad2L (Ser255) axis is the positive regulator, whereas unphosphorylated Smad3C-PIAS3 complex is the negative regulator of STAT3-induced transcriptional processes for TH17 differentiation
4. SMAD2 (SMAD family member 2) is a component of SMAD2/STAT3/EP300 (complex).
  Evidence (PMID 26194464; Homo sapiens): Thus, pSmad2L (Ser255) forms complex with p300 and STAT3 to bind to the proximal promoter of the Rorc and Il17a genes.
5. EP300 (Histone acetyltransferase p300) is a component of SMAD2/STAT3/EP300 (complex).
  Evidence (PMID 26194464; Homo sapiens): Thus, pSmad2L (Ser255) forms complex with p300 and STAT3 to bind to the proximal promoter of the Rorc and Il17a genes.
6. PIAS3 up-regulates SMAD3 by binding; target in SMAD3/SMAD4.
  Evidence (PMID 14691252; Homo sapiens): Taken together, our studies indicate that on tgf-beta treatment, pias3 can form a complex with smads and p300/cbp and activate smad transcriptional activity.
7. PIAS3 up-regulates the activity of SMAD3 by binding.
  Evidence (PMID 14691252; Homo sapiens): We have further shown that PIAS3, Smad3, and p300 can form a ternary complex, which is significantly increased by TGF-_ treatment. Taken together, these results suggest that PIAS3 stimulates Smad transcriptional activity through formation of a complex with Smad proteins and p300/CBP.
8. PIAS3 down-regulates the activity of STAT3 by binding.
  Evidence (PMID 9388184; Homo sapiens): PIAS3 blocked the DNA- binding activity of Stat3 and inhibited Stat3-mediated gene activation. Although Stat1 is also phosphorylated in response to IL-6, PIAS3 did not interact with Stat1 or affect its DNA-binding or transcriptional activity. The results indicate that PIAS3 is a specific inhibitor of Stat3.
9. PIAS3 down-regulates STAT3 by sumoylation.
  Evidence (PMID 15138572; Homo sapiens): Stat3 mediated signaling pathways can be inhibited by pias3 (protein inhibitor of activated stat3), which was recently found to regulate protein stability and function by its sumo (small-ubiquitin like modifiers) ligase activity in promoting sumoylation of important nuclear proteins.
10. STAT3 down-regulates FOXP3 (indirect).
  Evidence (PMID 18156621; Homo sapiens): Our results demonstrate that IL-27 inhibits the acquisition of the Treg phenotype at the level of Foxp3. The inhibitory effect of IL-27 on Treg generation was at least partially signal transducer and activator of transcription 3 (STAT3) dependent as examined by targeted STAT3 protein inhibition using small interfering RNA (siRNA)
11. STAT3 up-regulates RORC (indirect).
  Evidence (PMID 18454151; Homo sapiens): The inflammatory cytokines IL-6, IL-21 and IL-23 share signaling pathways by activating both STAT1 and STAT3, while IL-1beta is thought to activate the kinases IRAK1 and IRAK2 through recruitment of the adaptor MyD88. Thus, STAT3 is likely to be a common denominator in the induction of RORgammaT and IL-17 expression
12. STAT3 up-regulates TGFB1 by transcriptional regulation (indirect).
  Evidence (PMID 22378047; Homo sapiens, macrophage): IL-10 activates STAT3-mediated expression of genes (Il10, Tgfb1, Mrc1) associated with an M2-like phenotype
13. SMAD3 up-regulates the activity of SMAD3 by binding.
  Evidence (PMID 9670020; Chlorocebus aethiops): Smad2 and Smad3 form homo-oligomers upon phosphorylation by the constitutively active TGF-beta type I receptor, and this oligomerization does not require Smad4
14. SMAD3 up-regulates FOXP3.
  Evidence (PMID 15367216; Homo sapiens): The TCR, IL-2R, and TbetaR must all be stimulated to induce Foxp3 + Tregs. Failure to engage any one of these receptors prevents the generation of Foxp3 + Tregs
  Evidence (PMID 19701891; Homo sapiens): TGF-beta1-activated Smad3 plays a major role in the expression of Foxp3, since TGF-beta1-induced-Treg generation from Smad3(-/-) mice is markedly reduced and abolished by inactivating Smad2
15. SMAD3/PIAS3 (complex: SMAD3, PIAS3) down-regulates STAT3.
  Evidence (PMID 26194464; Homo sapiens): In summary, the TGF-b/IL-6/TCR-pERK-Smad2L (Ser255) axis is the positive regulator, whereas unphosphorylated Smad3C-PIAS3 complex is the negative regulator of STAT3-induced transcriptional processes for TH17 differentiation
16. TGFB1 (Transforming growth factor beta-1 proprotein) up-regulates the activity of TGFB1 by binding.
  Evidence (PMID 16885528; Homo sapiens): The active form of TGF-beta is a dimer stabilized by hydrophobic interactions and usually further strengthened by an intersubunit disulfide bridge.
17. TGFB1 up-regulates TGFBR1 by binding.
  Evidence (PMID 26194464; Homo sapiens): TGF-b ligands bind to TGF-b type II receptor (TbRII), which transphosphorylates and activates TGF-b type I receptor (TbRI).
18. TGFB1 up-regulates the activity of TGFBR1 by binding.
  Evidence (PMID 22326956; Homo sapiens): TGF-beta signaling mediates a wide range of biological activities in development and disease. TGF-beta ligands signal through heterodimeric type I and type II receptors (TGF-beta receptor type I [TbetaRI, also known as ALK5 and TGFBR1] and TbetaRII) that are members of the serine/threonine kinase family.
  Evidence (PMID 22703233; Homo sapiens): TGFbeta signals are transmitted via a cell surface receptor complex consisting of the TGFbeta type I receptor (TbetaRI) and TGFbeta type II receptor (TbetaRII). To initiate signal transduction, TGFbeta binds to TbetaRII, which in turn recruits TbetaRI, leading to the formation of a tetrameric receptor complex.
  Evidence (PMID 22326956; Homo sapiens): In Tgfbr2fl/fl control MEPM cells, radioactive TGF-β2 ligands (12.5 kDa) bind to TβRI (53 kDa), TβRII (70 kDa), and TβRIII (100–200 kDa, highly glycosylated molecule) and form the ligand-receptor complexes of TβRI::TGF-β2 (65.5 kDa), TβRII::TGF-β2 (82.5 kDa), and TβRIII::TGF-β2 (112.5–212.5 kDa)
19. TGFB1 up-regulates TGFBR2 by binding.
  Evidence (PMID 26194464; Homo sapiens): TGF-b ligands bind to TGF-b type II receptor (TbRII), which transphosphorylates and activates TGF-b type I receptor (TbRI).
20. TGFB1 up-regulates the activity of TGFBR2 by binding.
  Evidence (PMID 1310899; Chlorocebus aethiops, COS cell): A cdna encoding the tgf-beta type ii receptor protein has been isolated by an expression cloning strategy. The cloned cdna, when transfected into cos cells, leads to overexpression of an approximately 80 kd protein that specifically binds radioiodinated tgf-beta 1. Excess tgf-beta 1 competes for binding of radioiodinated tgf-beta 1 in a dose-dependent manner and is more effective than tgf-beta 2.
21. RORC (Nuclear receptor ROR-gamma) up-regulates Th17 (phenotype) (indirect).
  Evidence (PMID 16990136; Homo sapiens): Our results demonstrate that RORgt is the transcription factor that directs the differentiation of inflammatory Th17 cells
22. RORC up-regulates IL17A by transcriptional regulation.
  Evidence (PMID 16990136; Homo sapiens): We found that RORgt is required for the constitutive expression of IL-17 in intestinal lamina propria T cells and for the in vitro differentiation of Th17 cells from naive CD4+ T cells
23. FOXP3 (Forkhead box protein P3) up-regulates T-reg_differentiation (phenotype) (indirect).
  Evidence (PMID 15785758; Homo sapiens): Viewed as a whole, the available data demonstrate essential involvement of Foxp3 in the development and function of CD4 + CD25 + T reg cells.
24. SMAD2/STAT3/EP300 (complex: STAT3, EP300, SMAD2) up-regulates RORC.
  Evidence (PMID 26194464; Homo sapiens): Thus, pSmad2L (Ser255) forms complex with p300 and STAT3 to bind to the proximal promoter of the Rorc and Il17a genes.
25. SMAD2/STAT3/EP300 (complex) up-regulates IL17A by transcriptional regulation.
  Evidence (PMID 26194464; Homo sapiens): Thus, pSmad2L (Ser255) forms complex with p300 and STAT3 to bind to the proximal promoter of the Rorc and Il17a genes.
26. TGFBR1 (TGF-beta receptor type-1) up-regulates the activity of SMAD3 by phosphorylation at Ser423 (SPSIRCSsVS), Ser425 (SIRCSSVs).
  Evidence (PMID 19458083; Mus musculus, Mv1Lu cell, C2C12 cell): A major event leading to smad3 activation is the tgf-beta-induced, tbetari-mediated phosphorylation at two c-terminal serine residues, ser-423 and ser-425, which triggers dissociation of smad3 from its receptors to form a complex with smad4 and accumulate in the nucleus
  Evidence (PMID 19458083; Mus musculus, Mv1Lu cell, C2C12 cell): A major event leading to Smad3 activation is the TGF-beta-induced, TbetaRI-mediated phosphorylation at two C-terminal serine residues, Ser-423 and Ser-425, which triggers dissociation of Smad3 from its receptors to form a complex with Smad4 and accumulate in the nucleus
  Evidence (PMID 19701891; Homo sapiens): The binding of TGF‐β1 to its receptor complex activates the intracellular kinase domain of TGF‐βRII, which leads to the phosphorylation and activation of Smad2, Smad3 and Smad4 as well as non‐Smad proteins (Smad‐independent pathway)
27. TGFBR1 up-regulates the activity of SMAD2 by phosphorylation at Ser467 (SVRCSSMs), Ser465 (SPSVRCSsMS).
  Evidence (PMID 9346908; Chlorocebus aethiops): Recently, it was demonstrated that Smad2 interacts transiently with and is a direct substrate of the transforming growth factor-beta (TGF-beta) type I receptor, TbetaRI. Phosphorylation sites on Smad2 were localized to a carboxyl-terminal fragment containing three serine residues at positions 464, 465, and 467. These results indicate that receptor-dependent phosphorylation of Smad2 on serines 465 and 467 is required in mammalian cells to permit association with Smad4 and to propagate TGF-_ signals.
  Evidence (PMID 10973958; Homo sapiens, macrophage): The pathway restricted (r)Smads (e.g. Smad1, 2, 3, and 5) are serine/threonine kinase activated proteins that interact in an unphosphorylated state with a TGF-b superfamily receptor. Upon ligand binding they are phosphorylated by the receptor and released.
  Evidence (PMID 9346908; Chlorocebus aethiops, COS-1 cell): Recently, it was demonstrated that Smad2 interacts transiently with and is a direct substrate of the transforming growth factor-_ (TGF-_) type I receptor, T_RI. Phosphorylation sites on smad2 were localized to a carboxyl-terminal fragment containing three serine residues at positions 464, 465, and 467. In this report, we show that T_RI specifically phosphorylates Smad2 on serines 465 and 467.These results indicate that receptor-dependent phosphorylation of Smad2 on serines 465 and 467 is required in mammalian cells to permit association with Smad4 and to propagate TGF-_ signals.
28. TGFBR1 up-regulates ERK1/2 (protein family) (indirect).
  Evidence (PMID 26194464; Homo sapiens): TbRI phosphorylates not only the C-termini of R-Smads but also activates various protein kinases including mitogen-activated protein kinases (MAPKs): extracellular signal regulated kinase (ERK), c-Jun N-terminal kinase (JNK) and p38 MAPK (p38), which then phosphorylate the variable linker regions of R-Smad
29. TGFBR2 (TGF-beta receptor type-2) up-regulates the activity of TGFBR2 by phosphorylation at Tyr259 (KGRFAEVyKAKLKQN), Tyr336 (AKGNLQEyLTRHVIS), Tyr424 (GQVGTARyMAPEVLE), Ser213 (TRKLMEFsEHCAIIL), Ser409 (LRLDPTLsVDDLANS).
  Evidence (PMID 9169454; in vitro): Tryptic mapping and amino acid sequencing of in vitro autophosphorylated type ii receptor cytoplasmic domain allowed the localization of the sites of tyrosine phosphorylation to positions 259, 336, and 424. Replacement of all three tyrosines with phenylalanines strongly inhibited the kinase activity of the receptor, suggesting that tyrosine autophosphorylation may play an autoregulatory role for the kinase activity of this receptor.
  Evidence (PMID 9155023; Homo sapiens, HEK-293T cell): Here we show that TbetaRII kinase is regulated intricately by autophosphorylation on at least three serine residues. Ser213, in the membrane-proximal segment outside the kinase domain, undergoes intra-molecular autophosphorylation which is essential for the activation of TbetaRII kinase activity, activation of TbetaRI and TGF-beta-induced growth inhibition.
  Evidence (PMID 9155023; Homo sapiens, HEP-3B cell): Ser213, in the membrane-proximal segment outside the kinase domain, undergoes intra-molecular autophosphorylation which is essential for the activation of TbetaRII kinase activity, activation of TbetaRI and TGF-beta-induced growth inhibition. In contrast, phosphorylation of Ser409 and Ser416, located in a segment corresponding to the substrate recognition T-loop region in a three-dimensional structural model of protein kinases, is enhanced by receptor dimerization and can occur via an intermolecular mechanism. Phosphorylation of Ser409 is essential for TbetaRII kinase signaling, while phosphorylation of Ser416 inhibits receptor function.
30. TGFBR2 up-regulates the activity of TGFBR1 by phosphorylation at Ser172 (SLDRPFIsEGTTLKD), Thr176 (PFISEGTtLKDLIYD), Thr200 (LPLLVQRtIARTIVL), Thr204 (VQRTIARtIVLQESI).
  Evidence (PMID 8576253; Homo sapiens): Recent studies have revealed that upon TGF-beta binding several serine and threonine residues in the GS domain of TGF-beta type I receptor (T beta R-I) are phosphorylated by TGF-beta type II receptor (T beta R-II) and that the phosphorylation of GS domain is essential for TGF-beta signalingThese observations indicate that serine 172 and threonine 176 of T beta R-I are dispensable for extracellular matrix protein production but essential to the growth inhibition by TGF-beta
  Evidence (PMID 8576253; in vitro): From our present data, it is not easy to deduce the mechanistic significance of serine 172 and threonine 176 of TβR-I in TGF-β signaling. Although it was reported that TGF-β-induced phosphorylation of these residues was not detected in vivo(22), it is still possible that TβR-II may phosphorylate these residues as minor phosphorylation site(s).
  Evidence (PMID 7774578; Neogale vison): The TGF-beta type II receptor (T beta R-II) is a transmembrane serine/threonine kinase that, upon ligand binding, recruits and phosphorylates a second transmembrane kinase, T beta R-I, as a requirement for signal transduction. In contrast to the relatively innocuous nature of single site mutations in the ttsgsgsg sequence, mutation of thr200 or 204 to valine causes marked losses in ligand-induced phosphorylation and signaling.
  Evidence (PMID 7774578; Neogale vison): The tgf-beta type ii receptor (t beta r-ii) is a transmembrane serine/threonine kinase that, upon ligand binding, recruits and phosphorylates a second transmembrane kinase, t beta r-i, as a requirement for signal transduction. In contrast to the relatively innocuous nature of single site mutations in the ttsgsgsg sequence, mutation of thr200 or 204 to valine causes marked losses in ligand-induced phosphorylation and signaling.
31. TGFBR2 up-regulates TGFBR1 by phosphorylation.
  Evidence (PMID 26194464; Homo sapiens): TGF-b ligands bind to TGF-b type II receptor (TbRII), which transphosphorylates and activates TGF-b type I receptor (TbRI).
32. TGFBR2 down-regulates the activity of TGFBR2 by phosphorylation at Ser416 (SVDDLANsGQVGTAR); regulator modified by phosphorylation:Ser213.
  Evidence (PMID 9155023; Homo sapiens, HEP-3B cell): Ser213, in the membrane-proximal segment outside the kinase domain, undergoes intra-molecular autophosphorylation which is essential for the activation of TbetaRII kinase activity, activation of TbetaRI and TGF-beta-induced growth inhibition. In contrast, phosphorylation of Ser409 and Ser416, located in a segment corresponding to the substrate recognition T-loop region in a three-dimensional structural model of protein kinases, is enhanced by receptor dimerization and can occur via an intermolecular mechanism. Phosphorylation of Ser409 is essential for TbetaRII kinase signaling, while phosphorylation of Ser416 inhibits receptor function.
  Evidence (PMID 9155023; Homo sapiens): Tbetarii kinase is regulated intricately by autophosphorylation on at least three serine residues. Phosphorylation of ser416 inhibits receptor function.
33. SMAD2 up-regulates the activity of SMAD2 by binding.
  Evidence (PMID 9670020; Homo sapiens): Smad2 and Smad3 form homo-oligomers upon phosphorylation by the constitutively active TGF-beta type I receptor, and this oligomerization does not require Smad4
34. ERK1/2 (protein family: MAPK3, MAPK1) down-regulates SMAD3 by phosphorylation.
  Evidence (PMID 10197981; Homo sapiens, lung, breast; inferred from 70% family members): These results suggest that oncogenic ras, acting through mek1 and erk kinases, induces the phosphorylation of smad2 and smad3.
35. ERK1/2 (protein family) down-regulates T-reg_differentiation (phenotype) (indirect).
  Evidence (PMID 23620016; Homo sapiens): In the current study, addition of ERK inhibitors suppressed IL-6-induced RORgammat expression and promoted TGF-beta-induced Foxp3 expression.
  Evidence (PMID 21364186; Homo sapiens): Lowering the extent of costimulation of P2X in T cells diminishes the extent of ERK phosphorylation without affecting TCR-mediated nuclear translocation of NFAT (10). In Tregs, this mechanism would favor the stability of their transcriptional program through the stabilization of nuclear complexes of NFAT and Foxp3 (47).
36. ERK1/2 (protein family) up-regulates SMAD2 by phosphorylation at Ser245 (NQSMDTGsPAELSPT), Ser255 (ELSPTTLsPVNHSLD), Ser250 (TGSPAELsPTTLSPV), Thr8 (MSSILPFtPPVVKRL), Thr220 (QSNYIPEtPPPGYIS).
  Evidence (PMID 10197981; Homo sapiens, lung, breast): These results suggest that oncogenic ras, acting through mek1 and erk kinases, induces the phosphorylation of smad2 and smad3 .we show that phosphorylation of smad2, a mediator of the activin/transforming growth factor-beta signal, by activated extracellular signal-regulated kinase 1 (erk1) increases the amount of smad2 protein and leads to enhanced transcriptional activity
  Evidence (PMID 26194464; Homo sapiens): Taken together, ERK-mediated Smad2 linker phosphorylation is responsible for TH17 differentiation
  Evidence (PMID 12193595; Homo sapiens, lung): These results suggest that oncogenic ras, acting through mek1 and erk kinases, induces the phosphorylation of smad2 and smad3 .we show that phosphorylation of smad2, a mediator of the activin/transforming growth factor-beta signal, by activated extracellular signal-regulated kinase 1 (erk1) increases the amount of smad2 protein and leads to enhanced transcriptional activity
  Evidence (PMID 12193595; Homo sapiens, lung): Phosphorylation of smad2 by erk increases its transcriptional activity /thr220 and ser245, ser250, and ser255 were possible phosphorylation sites. The phosphorylation of peak a peptide by erk1 is consistent with that prediction.
37. ERK1/2 (protein family) down-regulates SMAD2 by phosphorylation.
  Evidence (PMID 10197981; Homo sapiens, lung, breast): These results suggest that oncogenic ras, acting through mek1 and erk kinases, induces the phosphorylation of smad2 and smad3
38. ERK1/2 (protein family) up-regulates EP300 by phosphorylation at Ser2366 (MEQGHFAsPDQNSML), Ser2279 (PVQPNPMsPQQHMLP), Ser2315 (RSPQPVPsPRPQSQP).
  Evidence (PMID 17623675; Homo sapiens): Serine residues (ser-2279, ser-2315, and ser-2366) on the c terminus of p300 were the major signaling targets of egf. Furthermore, the c-terminal serine phosphorylation of p300 stimulated its histone acetyltransferase activity these results also constituted the first report identifying the unique p300 phosphorylation sites induced by erk2 in vivo.
  Evidence (PMID 17623675; Homo sapiens): Erk2-mediated c-terminal serine phosphorylation of p300 (ser-2279, ser-2315, and ser-2366) is vital to the regulation of epidermal growth factor-induced keratin 16 gene expression.
39. ERK1/2 (protein family) up-regulates the activity of JUN by phosphorylation.
  Evidence (PMID 23616010; Homo sapiens, SW-620 cell): The results revealed that PAR2-AP and FVIIa could upregulate c-Jun expression and c-Jun phosphorylation in SW620 cells in a time-dependent manner. The effect of FVIIa was significantly blocked by anti-TF and anti-PAR2 antibodies. Protein kinase C_ (PKC_) inhibitor safingol and extracellular signal-regulated kinase 1 and 2 (ERK1/2) inhibitor U0126 abrogated the activation of c-Jun
  Evidence (PMID 12509763; Homo sapiens, lung cancer cell line): Substrates for ERK1/2 include nuclear proteins such as C-JUN, this leads to activation of the AP-1 transcription factor, which is made up of FOS-JUN heterodimers.
40. ERK1/2 (protein family) up-regulates STAT5A by phosphorylation.
  Evidence (PMID 10194762; Homo sapiens, ovary; inferred from 70% family members): Serine 780 is the only substrate in full-length stat5a for active erk
41. ERK1/2 (protein family) destabilizes EP300 by phosphorylation at Ser2039 (GLGQVGIsPLKPGTV), Ser1038 (STSATQSsPAPGQSK).
  Evidence (PMID 24530506; Homo sapiens, lung cancer cell): In this study, we found that p300 was highly phosphorylated and its level was decreased during mitosis and tumorigenesis. In vitro and in vivo experiments aimed showed that cyclin-dependent kinase 1 (CDK1) and ERK1/2 phosphorylated p300 on Ser1038 and Ser2039. Mutations of Ser1038 and Ser2039 increased p300 protein stability and levels.
42. JUN (Transcription factor Jun) down-regulates the activity of SMAD3 by binding.
  Evidence (PMID 10871633; Homo sapiens): These results indicate that interaction between Smad3 and c-Jun may repress Smad3 transcriptional activity.
43. JUN increases the expression of TGFB1 by transcriptional regulation.
  Evidence (PMID 23936544; Mus musculus): MAPKs have cis-acting regulatory elements in the mouse-TGF promoter region, which respond to various transcription factors, including specificity protein-1 and activating protein 1. Thus, it is possible that apoptotic cell-induced TGF-beta mRNA expression is mediated through activation of these transcription factors via MAPK signaling. Xiao et al. reported that all of the MAPK members, including p38/ERK/JNK, are required for apoptotic Jurkat cells up-regulation of TGF-beta production
44. STAT5A (Signal transducer and activator of transcription 5A) up-regulates FOXP3.
  Evidence (PMID 18270368; Homo sapiens): We demonstrate that the signal transducer and activator of transcription 5 (STAT5)-signaling cytokines, IL-2, IL-15 and to a lesser extent IL-7, induce FOXP3 up-regulation in vitro in activated human Teff cell
45. EP300 stabilizes SMAD3 by acetylation at Lys378 (TIRMSFVkGWGAEYR).
  Evidence (PMID 16862174; Homo sapiens): Smad proteins are crucial for the intracellular signaling of transforming growth factor-beta (TGF-beta). Upon their receptor-induced activation, Smad proteins are phosphorylated and translocated to the nucleus to activate the transcription of a select set of target genes. Here, we show that the co-activator p300/CBP bound and acetylated Smad3 as well as Smad2 in vivo, and that the acetylation was stimulated by TGF-beta.A major acetylation site of Smad3 by p300/CBP is Lys-378 in the MH2 domain (Smad3C) known to be critical for the regulation of transcriptional activity.
46. EP300 up-regulates the activity of EP300 by acetylation.
  Evidence (PMID 28045112; Homo sapiens, RAW-264.7 cell): Brd3 interacts with both IRF3 and p300, increases p300-mediated acetylation of IRF3, and enhances the association of IRF3 with p300 upon virus infection. Brd3 enhances p300-mediated acetylation of IRF3 Importantly, Brd3 promotes the recruitment of IRF3/p300 complex to the promoter of Ifnb1, and increases the acetylation of histone3/histone4 within the Ifnb1 promoter, leading to the enhancement of type I interferon production.

Genes: EP300, FOXP3, IL17A, JUN, MAPK1, MAPK3, PIAS3, RORC, SMAD2, SMAD3, STAT3, STAT5A, TGFB1, TGFBR1, TGFBR2